A compound

Reactions
beta-Amyrin + [Reduced NADPH---hemoprotein reductase] + Oxygen <=> this compound + H2O + [Oxidized NADPH---hemoprotein reductase] (R09815, EC 1.14.14.152, 1.14.13.134)
this compound + [Reduced NADPH---hemoprotein reductase] + Oxygen <=> 11-Oxo-beta-amyrin + 2 H2O + [Oxidized NADPH---hemoprotein reductase] (R09816, EC 1.14.14.152, 1.14.13.134)

This compound is 11alpha-Hydroxy-beta-amyrin.
KEGG compound C19942
Also called: 11alpha-Dihydroxyolean-12-ene
